Ho2019 - Mathematical models of transmission dynamics and vaccine strategies in Hong Kong during the 2017-2018 winter influenza season (Simple) (BioModels BIOMD0000000851)

Publication: PMID 31128142
Annotated as: NCIT:C71292, NCIT:C53482

This is the simple version of the two mathematical models presented by Ho et al. It is a model comprised of simple ordinary differential equations describing the overall epidemic dynamics of influenza infection in the 2017-2018 winter influenza season in Hong Kong.

Compartments: compartment (size 1)

Species
- S: initial 0.9424; NCIT:C17005; NCIT:C16505
- V: initial 0.0565; NCIT:C17005; NCIT:C28385
- V_e: initial 0.0565; NCIT:C17005; NCIT:C49287; NCIT:C28385
- I: initial 0.0012; NCIT:C17005; EFO:0001669
- R: initial 0; NCIT:C17005; EFO:0009785

Reactions
1. Susceptible_Individual_Transmission: S => I
   rate = compartment * Function_for_Susceptible_Individual_Transmission(beta, I, S)
   NCIT:C3439
2. Vaccinated_Population_Growth: S => V + V_e
   rate = compartment * Function_for_Vaccinated_Population_Growth(r, V_e, A)
   NCIT:C15346
3. Vaccinated_Population_Infection: V => I
   rate = compartment * Function_for_Vaccinated_Population_Infection(k, I, V)
   NCIT:C3439
4. Infected_Recovery: I => R
   rate = compartment * gamma * I
   NCIT:C25746

Rules and equations
- k = ModelValue_3 * (1 - ModelValue_5)
- fraction_total = I + R + S + V + V_e
- fraction_V = V / fraction_total
- fraction_R = R / fraction_total
- fraction_I = I / fraction_total
- fraction_S = S / fraction_total

Functions
- Function_for_Susceptible_Individual_Transmission(beta, I, S) = beta * I * S
- Function_for_Vaccinated_Population_Growth(r, V_e, A) = r * (1 - V_e / A)
- Function_for_Vaccinated_Population_Infection(k, I, V) = k * I * V

Parameters
alpha = 127; r = 0.0155; A = 0.1155; beta = 2.7516; gamma = 2.1272; w = 0.45; T = 3.29; R_0 = 1.2935; R_0_x = 1.2607; ModelValue_3 (Initial for beta) = 2.7516; ModelValue_5 (Initial for w) = 0.45

Initial assignments
- ModelValue_3 = beta
- ModelValue_5 = w